Cinobufotalin
KEGG compound C16932

Properties
  Formula: C26H34O7
  Exact mass: 458.2305
  Mol weight: 458.54

Classification
  Compounds with biological roles > Steroids > 24-Carbon atoms > Bufanolide derivatives
  Natural toxins > Venoms > Frog venoms > Bufotoxins

Cross-references
  CAS: 1108-68-5
  PubChem: 96023424
  ChEBI: 80806
  NIKKAJI: J7.257E
